RHEA:18565: lovastatin nonaketide synthase

Enzyme classification: EC 2.3.1.161, lovastatin nonaketide synthase
Equation: holo-[lovastatin nonaketide synthase] + 9 malonyl-CoA + S-adenosyl-L-methionine + 11 NADPH + 19 H(+) = dihydromonacolin L-[lovastatin nonaketide synthase] + S-adenosyl-L-homocysteine + 9 CO2 + 11 NADP(+) + 9 CoA + 6 H2O
Left side:
- holo-[lovastatin nonaketide synthase]: GENERIC:10042; reactive part O-(pantetheine-4'-phosphoryl)-L-serine residue (CHEBI:64479)
- S-adenosyl-L-methionine [S-adenosyl-L-methionine zwitterion]: CHEBI:59789; formula C15H23N6O5S, charge 1; SMILES C[S+](CC[C@H]([NH3+])C(=O)[O-])C[C@H]1O[C@@H](n2cnc3c(N)ncnc32)[C@H](O)[C@@H]1O
- 9 x malonyl-CoA [malonyl-CoA(5−)]: CHEBI:57384; formula C24H33N7O19P3S, charge -5; SMILES CC(C)(COP(=O)([O-])OP(=O)([O-])OC[C@H]1O[C@@H](n2cnc3c(N)ncnc32)[C@H](O)[C@@H]1OP(=O)([O-])[O-])[C@@H](O)C(=O)NCCC(=O)NCCSC(=O)CC(=O)[O-]
- 11 x NADPH [NADPH(4−)]: CHEBI:57783; formula C21H26N7O17P3, charge -4; SMILES NC(=O)C1=CN([C@@H]2O[C@H](COP(=O)([O-])OP(=O)([O-])OC[C@H]3O[C@@H](n4cnc5c(N)ncnc54)[C@H](OP(=O)([O-])[O-])[C@@H]3O)[C@@H](O)[C@H]2O)C=CC1
- 19 x H(+) [hydron]: CHEBI:15378; formula H, charge 1; SMILES [H+]
Right side:
- dihydromonacolin L-[lovastatin nonaketide synthase]: GENERIC:10043; reactive part O-[S-(dihydromonacolin L carboxy)pantetheine-4'-phosphoryl]-L-serine residue (CHEBI:79032)
- S-adenosyl-L-homocysteine [S-adenosyl-L-homocysteine zwitterion]: CHEBI:57856; formula C14H20N6O5S, charge 0; SMILES Nc1ncnc2c1ncn2[C@@H]1O[C@H](CSCC[C@H]([NH3+])C(=O)[O-])[C@@H](O)[C@H]1O
- 9 x CO2 [carbon dioxide]: CHEBI:16526; formula CO2, charge 0; SMILES O=C=O
- 9 x CoA [coenzyme A(4−)]: CHEBI:57287; formula C21H32N7O16P3S, charge -4; SMILES CC(C)(COP(=O)([O-])OP(=O)([O-])OC[C@H]1O[C@@H](n2cnc3c(N)ncnc32)[C@H](O)[C@@H]1OP(=O)([O-])[O-])[C@@H](O)C(=O)NCCC(=O)NCCS
- 11 x NADP(+) [NADP(3−)]: CHEBI:58349; formula C21H25N7O17P3, charge -3; SMILES NC(=O)c1ccc[n+]([C@@H]2O[C@H](COP(=O)([O-])OP(=O)([O-])OC[C@H]3O[C@@H](n4cnc5c(N)ncnc54)[C@H](OP(=O)([O-])[O-])[C@@H]3O)[C@@H](O)[C@H]2O)c1
- 6 x H2O [water]: CHEBI:15377; formula H2O, charge 0; SMILES O
Reaction SMILES (left to right): *N[C@@H](COP(=O)([O-])OCC(C)(C)[C@@H](O)C(=O)NCCC(=O)NCCS)C(*)=O.CC(C)(COP(=O)([O-])OP(=O)([O-])OC[C@H]1O[C@@H](N2C=NC3=C2N=CN=C3N)[C@H](O)[C@@H]1OP(=O)([O-])[O-])[C@@H](O)C(=O)NCCC(=O)NCCSC(=O)CC(=O)[O-].CC(C)(COP(=O)([O-])OP(=O)([O-])OC[C@H]1O[C@@H](N2C=NC3=C2N=CN=C3N)[C@H](O)[C@@H]1OP(=O)([O-])[O-])[C@@H](O)C(=O)NCCC(=O)NCCSC(=O)CC(=O)[O-].CC(C)(COP(=O)([O-])OP(=O)([O-])OC[C@H]1O[C@@H](N2C=NC3=C2N=CN=C3N)[C@H](O)[C@@H]1OP(=O)([O-])[O-])[C@@H](O)C(=O)NCCC(=O)NCCSC(=O)CC(=O)[O-].CC(C)(COP(=O)([O-])OP(=O)([O-])OC[C@H]1O[C@@H](N2C=NC3=C2N=CN=C3N)[C@H](O)[C@@H]1OP(=O)([O-])[O-])[C@@H](O)C(=O)NCCC(=O)NCCSC(=O)CC(=O)[O-].CC(C)(COP(=O)([O-])OP(=O)([O-])OC[C@H]1O[C@@H](N2C=NC3=C2N=CN=C3N)[C@H](O)[C@@H]1OP(=O)([O-])[O-])[C@@H](O)C(=O)NCCC(=O)NCCSC(=O)CC(=O)[O-].CC(C)(COP(=O)([O-])OP(=O)([O-])OC[C@H]1O[C@@H](N2C=NC3=C2N=CN=C3N)[C@H](O)[C@@H]1OP(=O)([O-])[O-])[C@@H](O)C(=O)NCCC(=O)NCCSC(=O)CC(=O)[O-].CC(C)(COP(=O)([O-])OP(=O)([O-])OC[C@H]1O[C@@H](N2C=NC3=C2N=CN=C3N)[C@H](O)[C@@H]1OP(=O)([O-])[O-])[C@@H](O)C(=O)NCCC(=O)NCCSC(=O)CC(=O)[O-].CC(C)(COP(=O)([O-])OP(=O)([O-])OC[C@H]1O[C@@H](N2C=NC3=C2N=CN=C3N)[C@H](O)[C@@H]1OP(=O)([O-])[O-])[C@@H](O)C(=O)NCCC(=O)NCCSC(=O)CC(=O)[O-].CC(C)(COP(=O)([O-])OP(=O)([O-])OC[C@H]1O[C@@H](N2C=NC3=C2N=CN=C3N)[C@H](O)[C@@H]1OP(=O)([O-])[O-])[C@@H](O)C(=O)NCCC(=O)NCCSC(=O)CC(=O)[O-].C[S+](CC[C@H]([NH3+])C(=O)[O-])C[C@H]1O[C@@H](N2C=NC3=C2N=CN=C3N)[C@H](O)[C@@H]1O.NC(=O)C1=CN([C@@H]2O[C@H](COP(=O)([O-])OP(=O)([O-])OC[C@H]3O[C@@H](N4C=NC5=C4N=CN=C5N)[C@H](OP(=O)([O-])[O-])[C@@H]3O)[C@@H](O)[C@H]2O)C=CC1.NC(=O)C1=CN([C@@H]2O[C@H](COP(=O)([O-])OP(=O)([O-])OC[C@H]3O[C@@H](N4C=NC5=C4N=CN=C5N)[C@H](OP(=O)([O-])[O-])[C@@H]3O)[C@@H](O)[C@H]2O)C=CC1.NC(=O)C1=CN([C@@H]2O[C@H](COP(=O)([O-])OP(=O)([O-])OC[C@H]3O[C@@H](N4C=NC5=C4N=CN=C5N)[C@H](OP(=O)([O-])[O-])[C@@H]3O)[C@@H](O)[C@H]2O)C=CC1.NC(=O)C1=CN([C@@H]2O[C@H](COP(=O)([O-])OP(=O)([O-])OC[C@H]3O[C@@H](N4C=NC5=C4N=CN=C5N)[C@H](OP(=O)([O-])[O-])[C@@H]3O)[C@@H](O)[C@H]2O)C=CC1.NC(=O)C1=CN([C@@H]2O[C@H](COP(=O)([O-])OP(=O)([O-])OC[C@H]3O[C@@H](N4C=NC5=C4N=CN=C5N)[C@H](OP(=O)([O-])[O-])[C@@H]3O)[C@@H](O)[C@H]2O)C=CC1.NC(=O)C1=CN([C@@H]2O[C@H](COP(=O)([O-])OP(=O)([O-])OC[C@H]3O[C@@H](N4C=NC5=C4N=CN=C5N)[C@H](OP(=O)([O-])[O-])[C@@H]3O)[C@@H](O)[C@H]2O)C=CC1.NC(=O)C1=CN([C@@H]2O[C@H](COP(=O)([O-])OP(=O)([O-])OC[C@H]3O[C@@H](N4C=NC5=C4N=CN=C5N)[C@H](OP(=O)([O-])[O-])[C@@H]3O)[C@@H](O)[C@H]2O)C=CC1.NC(=O)C1=CN([C@@H]2O[C@H](COP(=O)([O-])OP(=O)([O-])OC[C@H]3O[C@@H](N4C=NC5=C4N=CN=C5N)[C@H](OP(=O)([O-])[O-])[C@@H]3O)[C@@H](O)[C@H]2O)C=CC1.NC(=O)C1=CN([C@@H]2O[C@H](COP(=O)([O-])OP(=O)([O-])OC[C@H]3O[C@@H](N4C=NC5=C4N=CN=C5N)[C@H](OP(=O)([O-])[O-])[C@@H]3O)[C@@H](O)[C@H]2O)C=CC1.NC(=O)C1=CN([C@@H]2O[C@H](COP(=O)([O-])OP(=O)([O-])OC[C@H]3O[C@@H](N4C=NC5=C4N=CN=C5N)[C@H](OP(=O)([O-])[O-])[C@@H]3O)[C@@H](O)[C@H]2O)C=CC1.NC(=O)C1=CN([C@@H]2O[C@H](COP(=O)([O-])OP(=O)([O-])OC[C@H]3O[C@@H](N4C=NC5=C4N=CN=C5N)[C@H](OP(=O)([O-])[O-])[C@@H]3O)[C@@H](O)[C@H]2O)C=CC1.[H+].[H+].[H+].[H+].[H+].[H+].[H+].[H+].[H+].[H+].[H+].[H+].[H+].[H+].[H+].[H+].[H+].[H+].[H+]>>*N[C@@H](COP(=O)([O-])OCC(C)(C)[C@@H](O)C(=O)NCCC(=O)NCCSC(=O)C[C@H](O)C[C@H](O)CC[C@H]1[C@@H](C)/C=C\[C@@]2([H])C[C@H](C)CC[C@]12[H])C(*)=O.NC1=NC=NC2=C1N=CN2[C@@H]1O[C@H](CSCC[C@H]([NH3+])C(=O)[O-])[C@@H](O)[C@H]1O.O=C=O.O=C=O.O=C=O.O=C=O.O=C=O.O=C=O.O=C=O.O=C=O.O=C=O.NC(=O)C1=CC=C[N+]([C@@H]2O[C@H](COP(=O)([O-])OP(=O)([O-])OC[C@H]3O[C@@H](N4C=NC5=C4N=CN=C5N)[C@H](OP(=O)([O-])[O-])[C@@H]3O)[C@@H](O)[C@H]2O)=C1.NC(=O)C1=CC=C[N+]([C@@H]2O[C@H](COP(=O)([O-])OP(=O)([O-])OC[C@H]3O[C@@H](N4C=NC5=C4N=CN=C5N)[C@H](OP(=O)([O-])[O-])[C@@H]3O)[C@@H](O)[C@H]2O)=C1.NC(=O)C1=CC=C[N+]([C@@H]2O[C@H](COP(=O)([O-])OP(=O)([O-])OC[C@H]3O[C@@H](N4C=NC5=C4N=CN=C5N)[C@H](OP(=O)([O-])[O-])[C@@H]3O)[C@@H](O)[C@H]2O)=C1.NC(=O)C1=CC=C[N+]([C@@H]2O[C@H](COP(=O)([O-])OP(=O)([O-])OC[C@H]3O[C@@H](N4C=NC5=C4N=CN=C5N)[C@H](OP(=O)([O-])[O-])[C@@H]3O)[C@@H](O)[C@H]2O)=C1.NC(=O)C1=CC=C[N+]([C@@H]2O[C@H](COP(=O)([O-])OP(=O)([O-])OC[C@H]3O[C@@H](N4C=NC5=C4N=CN=C5N)[C@H](OP(=O)([O-])[O-])[C@@H]3O)[C@@H](O)[C@H]2O)=C1.NC(=O)C1=CC=C[N+]([C@@H]2O[C@H](COP(=O)([O-])OP(=O)([O-])OC[C@H]3O[C@@H](N4C=NC5=C4N=CN=C5N)[C@H](OP(=O)([O-])[O-])[C@@H]3O)[C@@H](O)[C@H]2O)=C1.NC(=O)C1=CC=C[N+]([C@@H]2O[C@H](COP(=O)([O-])OP(=O)([O-])OC[C@H]3O[C@@H](N4C=NC5=C4N=CN=C5N)[C@H](OP(=O)([O-])[O-])[C@@H]3O)[C@@H](O)[C@H]2O)=C1.NC(=O)C1=CC=C[N+]([C@@H]2O[C@H](COP(=O)([O-])OP(=O)([O-])OC[C@H]3O[C@@H](N4C=NC5=C4N=CN=C5N)[C@H](OP(=O)([O-])[O-])[C@@H]3O)[C@@H](O)[C@H]2O)=C1.NC(=O)C1=CC=C[N+]([C@@H]2O[C@H](COP(=O)([O-])OP(=O)([O-])OC[C@H]3O[C@@H](N4C=NC5=C4N=CN=C5N)[C@H](OP(=O)([O-])[O-])[C@@H]3O)[C@@H](O)[C@H]2O)=C1.NC(=O)C1=CC=C[N+]([C@@H]2O[C@H](COP(=O)([O-])OP(=O)([O-])OC[C@H]3O[C@@H](N4C=NC5=C4N=CN=C5N)[C@H](OP(=O)([O-])[O-])[C@@H]3O)[C@@H](O)[C@H]2O)=C1.NC(=O)C1=CC=C[N+]([C@@H]2O[C@H](COP(=O)([O-])OP(=O)([O-])OC[C@H]3O[C@@H](N4C=NC5=C4N=CN=C5N)[C@H](OP(=O)([O-])[O-])[C@@H]3O)[C@@H](O)[C@H]2O)=C1.CC(C)(COP(=O)([O-])OP(=O)([O-])OC[C@H]1O[C@@H](N2C=NC3=C2N=CN=C3N)[C@H](O)[C@@H]1OP(=O)([O-])[O-])[C@@H](O)C(=O)NCCC(=O)NCCS.CC(C)(COP(=O)([O-])OP(=O)([O-])OC[C@H]1O[C@@H](N2C=NC3=C2N=CN=C3N)[C@H](O)[C@@H]1OP(=O)([O-])[O-])[C@@H](O)C(=O)NCCC(=O)NCCS.CC(C)(COP(=O)([O-])OP(=O)([O-])OC[C@H]1O[C@@H](N2C=NC3=C2N=CN=C3N)[C@H](O)[C@@H]1OP(=O)([O-])[O-])[C@@H](O)C(=O)NCCC(=O)NCCS.CC(C)(COP(=O)([O-])OP(=O)([O-])OC[C@H]1O[C@@H](N2C=NC3=C2N=CN=C3N)[C@H](O)[C@@H]1OP(=O)([O-])[O-])[C@@H](O)C(=O)NCCC(=O)NCCS.CC(C)(COP(=O)([O-])OP(=O)([O-])OC[C@H]1O[C@@H](N2C=NC3=C2N=CN=C3N)[C@H](O)[C@@H]1OP(=O)([O-])[O-])[C@@H](O)C(=O)NCCC(=O)NCCS.CC(C)(COP(=O)([O-])OP(=O)([O-])OC[C@H]1O[C@@H](N2C=NC3=C2N=CN=C3N)[C@H](O)[C@@H]1OP(=O)([O-])[O-])[C@@H](O)C(=O)NCCC(=O)NCCS.CC(C)(COP(=O)([O-])OP(=O)([O-])OC[C@H]1O[C@@H](N2C=NC3=C2N=CN=C3N)[C@H](O)[C@@H]1OP(=O)([O-])[O-])[C@@H](O)C(=O)NCCC(=O)NCCS.CC(C)(COP(=O)([O-])OP(=O)([O-])OC[C@H]1O[C@@H](N2C=NC3=C2N=CN=C3N)[C@H](O)[C@@H]1OP(=O)([O-])[O-])[C@@H](O)C(=O)NCCC(=O)NCCS.CC(C)(COP(=O)([O-])OP(=O)([O-])OC[C@H]1O[C@@H](N2C=NC3=C2N=CN=C3N)[C@H](O)[C@@H]1OP(=O)([O-])[O-])[C@@H](O)C(=O)NCCC(=O)NCCS.[H]O[H].[H]O[H].[H]O[H].[H]O[H].[H]O[H].[H]O[H]
Status: approved, chemically balanced.
Gene Ontology function: GO:0050637 lovastatin nonaketide synthase activity
Cross-references: MetaCyc 2.3.1.161-RXN; KEGG R07251

Enzymes curated in Swiss-Prot (5 proteins, 3 organisms):
- Aspergillus terreus: lovC, Lovastatin nonaketide synthase, enoyl reductase component lovC (Q9Y7D0; physiological direction left-to-right; experimental; PMID:10334994, PMID:33558520); lovB, Lovastatin nonaketide synthase, polyketide synthase component (Q9Y8A5; physiological direction left-to-right; experimental; PMID:10334994, PMID:10381407, PMID:23023987, PMID:33558520)
- Aspergillus terreus (strain NIH 2624 / FGSC A1156): lovC, Lovastatin nonaketide synthase, enoyl reductase component lovC (Q0C8M1; physiological direction left-to-right; experimental; PMID:10334994); lovB, Lovastatin nonaketide synthase, polyketide synthase component (Q0C8M3; physiological direction left-to-right; experimental; PMID:10334994, PMID:10381407, PMID:23023987)
- Monascus pilosus (Red mold): mokA, Lovastatin nonaketide synthase mokA (Q3S2T9; by similarity)

Literature: PMID:10381407, PMID:19900898, PMID:10334994, PMID:23653178
